beta-D-Glcl-(1->3)-beta-D-Gal-(1->3)-alpha-D-GalNAc-diphospho-ditrans,octacis-undecaprenol (cpd47435) in ModelSEED biochemistry

formula C75H123NO22P2, charge -2, mass 1452.738; SMILES CC(=O)N[C@H]1[C@@H](OP(=O)([O-])OP(=O)([O-])OC/C=C(/C)CC/C=C(/C)CC/C=C(/C)CC/C=C(/C)CC/C=C(/C)CC/C=C(/C)CC/C=C(/C)CC/C=C(/C)CC/C=C(\C)CC/C=C(\C)CCC=C(C)C)O[C@H](CO)[C@H](O)[C@@H]1O[C@@H]1O[C@H](CO)[C@H](O)[C@H](O[C@@H]2O[C@H](CO)[C@@H](O)[C@H](O)[C@H]2O)[C@H]1O; InChIKey WEOMLABQFSVBKP-VXBFBJBMSA-L

Synonyms: beta-D-glucopyranosyl-(1->3)-beta-D-galactosyl-(1->3)-N-acetyl-alpha-D-galactosaminyl-diphospho-ditrans,octacis-undecaprenol

MetaCyc CPD-24057

Formed in:
- UDP-glucose + beta-D-Gal-(1->3)-alpha-D-GalNAc-diphospho-ditrans,octacis-undecaprenol <=> UDP + H+ + beta-D-Glcl-(1->3)-beta-D-Gal-(1->3)-alpha-D-GalNAc-diphospho-ditrans,octacis-undecaprenol (rxn60337)
Consumed in:
- UDP-D-galactopyranose + beta-D-Glcl-(1->3)-beta-D-Gal-(1->3)-alpha-D-GalNAc-diphospho-ditrans,octacis-undecaprenol <=> UDP + H+ + beta-D-Gal-(1->6)-beta-D-Glcl-(1->3)-beta-D-Gal-(1->3)-alpha-D-GalNAc-PP-Und (rxn59331)